MNXR147467: reaction in the MetaNetX namespace

Reaction: NADH + (2E,4Z)-2-aminomuconic acid + H2O = 2-oxoadipate + NH4(+) + NAD(+)
Mass and charge balanced.
Compounds:
- NADH (MNXM10; chebi:57945), C21H27N7O14P2, charge -2, SMILES NC(=O)C1=CN([C@@H]2O[C@H](COP(=O)([O-])OP(=O)([O-])OC[C@H]3O[C@@H](N4C=NC5=C4N=CN=C5N)[C@H](O)[C@@H]3O)[C@@H](O)[C@H]2O)C=CC1
- (2E,4Z)-2-aminomuconic acid (MNXM726804; chebi:189698), C6H7NO4, charge 0, SMILES N/C(=C/C=C\C(=O)O)C(=O)O
- H2O (WATER; mnx:WATER), H2O, charge 0, SMILES [H]O[H]
- 2-oxoadipate (MNXM263; chebi:57499), C6H6O5, charge -2, SMILES O=C([O-])CCCC(=O)C(=O)[O-]
- NH4(+) (MNXM729302; chebi:28938), H4N, charge 1, SMILES [H][N+]([H])([H])[H]
- NAD(+) (MNXM8; chebi:57540), C21H26N7O14P2, charge -1, SMILES NC(=O)C1=CC=C[N+]([C@@H]2O[C@H](COP(=O)([O-])OP(=O)([O-])OC[C@H]3O[C@@H](N4C=NC5=C4N=CN=C5N)[C@H](O)[C@@H]3O)[C@@H](O)[C@H]2O)=C1
EC numbers: 1.5.1.-

The same reaction in each source database:
- KEGG R01937: 2-Oxoadipate + Ammonia + NAD+ <=> 2-Aminomuconate + NADH + H+ + H2O
